Category: Other;Tetraspanin
Organism: Homo sapiens
Source: Almen2009, classes

Members (25):
1. CD151, CD37, CD53, CD63, CD82, CD9, PRPH2, ROM1, TSPAN1, TSPAN12, TSPAN13, TSPAN14, TSPAN15, TSPAN16, TSPAN19, TSPAN2, TSPAN3, TSPAN31, TSPAN32, TSPAN4, TSPAN5, TSPAN6, TSPAN8, UPK1A, UPK1B